# Hypercalcemia, Infantile, 1
Organism: Homo sapiens
Source: DisGeNet, disease

Members (2):
- CYP24A1, SLC34A1